Reaction: Acceptor + cis,cis-4,7-Decadienoyl-CoA <-> Reduced acceptor + trans,cis,cis-2,4,7-Decatrienoyl-CoA (SABIO-RK)

Bos taurus: medium-chain-acyl-CoA dehydrogenase (EC 1.3.8.7), ACADM (Q3SZB4). Source: Purification and Properties of Acyl Coenzyme A Dehydrogenases from Bovine Liver. Formation of 2-trans,4-cis-decadienoyl Coenzyme A (PMID 6546382).
  - cis,cis-4,7-Decadienoyl-CoA + Acceptor => trans,cis,cis-2,4,7-Decatrienoyl-CoA + Reduced acceptor; tissue liver; pH 8, 30 °C; Vmax 1.183e-05 katal g^-1, Km(cis,cis-4,7-Decadienoyl-CoA) 2.3e-06 M, concentration(cis,cis-4,7-Decadienoyl-CoA) 1e-06 to 0.0001 M
Bos taurus: long-chain-acyl-CoA dehydrogenase (EC 1.3.8.8). Source: Purification and Properties of Acyl Coenzyme A Dehydrogenases from Bovine Liver. Formation of 2-trans,4-cis-decadienoyl Coenzyme A (PMID 6546382).
  - Acceptor + cis,cis-4,7-Decadienoyl-CoA => trans,cis,cis-2,4,7-Decatrienoyl-CoA + Reduced acceptor; tissue liver; pH 8, 30 °C; concentration(cis,cis-4,7-Decadienoyl-CoA) 0.0001 to 0.01 M, Km(cis,cis-4,7-Decadienoyl-CoA) 0.00032 M, Vmax 2e-05 katal g^-1